(-)-trans-Isopiperitenol (cpd00826) in ModelSEED biochemistry

formula C10H16O, charge 0, mass 152.0; SMILES C=C(C)[C@H]1CCC(C)=C[C@@H]1O; InChIKey OLAKPNFIICOONC-ZJUUUORDSA-N

Synonyms: (1S,6R)-3-methyl-6-(prop-1-en-2-yl)cyclohex-2-en-1-ol; (1S,6R)-isopiperitenol; (1S,6R)-p-mentha-1,8-dien-3-ol; 3-methyl-6-(1-methylethenyl)-2-cyclohexen-1-ol

KEGG C01123; MetaCyc CPD-263; ChEBI 15406

Formed in:
- NADPH + O2 + H+ + Limonene => H2O + NADP + (-)-trans-Isopiperitenol (rxn01787, EC 1.14.13.47)
- NADPH + (R)-(+)-Citronellal => NADP + 3 H+ + (-)-trans-Isopiperitenol (rxn35949, EC 1.1.1.71)
- NADH + (R)-(+)-Citronellal => NAD + 3 H+ + (-)-trans-Isopiperitenol (rxn35950, EC 1.1.1.71)
- NADPH + (S)-(-)-Citronellal => NADP + 3 H+ + (-)-trans-Isopiperitenol (rxn36042, EC 1.1.1.71)
- NADH + (S)-(-)-Citronellal => NAD + 3 H+ + (-)-trans-Isopiperitenol (rxn36043, EC 1.1.1.71)
- NADPH + Decanal => NADP + 5 H+ + (-)-trans-Isopiperitenol (rxn36044, EC 1.1.1.71)
- NADH + Decanal => NAD + 5 H+ + (-)-trans-Isopiperitenol (rxn36045, EC 1.1.1.71)
- NADPH + Geranial => NADP + H+ + (-)-trans-Isopiperitenol (rxn36046, EC 1.1.1.71)
- NADH + Geranial => NAD + H+ + (-)-trans-Isopiperitenol (rxn36047, EC 1.1.1.71)
- O2 + Limonene + Reduced flavin <=> H2O + H+ + (-)-trans-Isopiperitenol + Flavin (rxn41897, EC 1.14.14.99)
- O2 + Limonene + reduced [NADPH--hemoprotein reductase] <=> H2O + H+ + (-)-trans-Isopiperitenol + oxidized [NADPH--hemoprotein reductase] (rxn48956)
Consumed in:
- NAD + (-)-trans-Isopiperitenol <=> NADH + H+ + Isopiperitenone (rxn02336, EC 1.1.1.223)
- NAD + (-)-trans-Isopiperitenol <=> NADH + H+ + (-)-Isopiperitenone (rxn19950, EC 1.1.1.223)
- NADP + H+ + (-)-trans-Isopiperitenol <=> NADPH + 4-isopropylcyclohexenecarbaldehyde (rxn35884, EC 1.1.1.71)
- NAD + H+ + (-)-trans-Isopiperitenol <=> NADH + 4-isopropylcyclohexenecarbaldehyde (rxn35885, EC 1.1.1.71)